A lipid-related gene of Arabidopsis thaliana (LIPID MAPS Proteome Database).

Disruption Phenotype: No visible phenotype during vegetative growth, but shorter siliques containing a reduced number of viable seeds. Elevated total fatty-acid levels in leaves and seeds of plants grown at 15 and 22 degrees Celsius. {ECO:0000269 PubMed:22622584}.
Function: Fatty-acid-binding protein. Interacts preferentially with saturated fatty acid. May be involved in alpha-linolenic (C18:3) metabolism.
Similarity: Belongs to the chalcone isomerase family. {ECO:0000305}.
Subcellular Location: Plastid, chloroplast stroma {ECO:0000269 PubMed:22622584}.
Tissue Specificity: Expressed in developing cotyledons, young seedlings, roots, seeds, embryos, macrospores, preanthesis and tapetum. Restricted to developing and reproductive tissues. {ECO:0000269 PubMed:22622584}.
GO function: chalcone isomerase activity (IEA); fatty acid binding (IPI)
GO process: fatty acid metabolic process (IMP); flavonoid biosynthetic process (IEA)
GO component: chloroplast (IDA); chloroplast envelope (IDA); chloroplast stroma (IDA); mitochondrion (IDA); plastid (IDA)
Domains: Chalcone isomerase; Chalcone isomerase, 3-layer sandwich

Name of this entry: AT3G63170, Chalcone-flavanone isomerase family protein (Arabidopsis thaliana).